Reaction: N-(4-oxoglutaryl)-L-cysteinylglycine amidohydrolase
KEGG reaction R12024

## Equation
N-(4-Oxoglutaryl)-L-cysteinylglycine + H2O <=> 2-Oxoglutarate + Cys-Gly

## Compounds
H2O (C00001, H2O)
2-Oxoglutarate (C00026, C5H6O5)
Cys-Gly (C01419, C5H10N2O3S)
N-(4-Oxoglutaryl)-L-cysteinylglycine (C21858, C10H14N2O7S)

## Substrate-product pairs
Cys-Gly / N-(4-Oxoglutaryl)-L-cysteinylglycine (RC00064)
2-Oxoglutarate / N-(4-Oxoglutaryl)-L-cysteinylglycine (RC00090)

## Enzymes
deaminated glutathione amidase (EC 3.5.1.128)

## Orthologs
deaminated glutathione amidase (NIT1, ybeM, K11206): human NIT1; budding yeast NIT2; Arabidopsis AT4G08790

## Cross-references
RHEA: 54535
